Relations of Homo sapiens 5(S)-HPETE(1-) in Recon X, through Pathway Commons
The pairs below are inferred automatically from reactions and complexes. Any citations are for those, not for the pair itself.

5(S)-HPETE(1-) is produced from arachidonate [PMID 2829172].
5(S)-HPETE(1-) is used to produce leukotriene A4(1-) [PMID 11160764].